Oleuropein inhibits invasion of squamous cell carcinoma of the head and neck through TGFB1 signaling pathway
Oleuropein inhibits invasion of squamous cell carcinoma of the head and neck through TGF-β1 signaling pathway. Ting Xu, et al. BMC Cancer. 2022;22:942. PMC9434901, F9

Schematic diagram showing the signaling pathways involved in the inhibitory effect of OL on EMT of SCCHN

Candidate Homo sapiens genes, from OCR of the figure and alias matching: SMAD2, SMAD3, SMAD4
Candidate Mus musculus genes, from OCR of the figure and alias matching: Smad2, Smad3, Smad4
